MNXR149203: 2-hydroxy-6-oxo-7-methylocta-2,4-dienoate acylhydrolase

Reaction: (2E)-2-hydroxypenta-2,4-dienoate (MNXM1107795) + 2-methylpropanoate (MNXM1137660) + H(+) (MNXM1) = 2-hydroxy-7-methyl-6-oxo-(2E,4E)-octadienoate (MNXM734555) + H2O (WATER)
Mass and charge balanced.
Compounds:
- (2E)-2-hydroxypenta-2,4-dienoate (MNXM1107795; chebi:60886), C5H5O3, charge -1, SMILES C=C/C=C(/O)C(=O)[O-]
- 2-methylpropanoate (MNXM1137660; chebi:48944), C4H7O2, charge -1, SMILES CC(C)C(=O)[O-]
- H(+) (MNXM1; mnx:PROTON), H, charge 1, SMILES [H+]
- 2-hydroxy-7-methyl-6-oxo-(2E,4E)-octadienoate (MNXM734555; chebi:79380), C9H11O4, charge -1, SMILES CC(C)C(=O)/C=C\C=C(\O)C(=O)[O-]
- H2O (WATER; mnx:WATER), H2O, charge 0, SMILES [H]O[H]
EC numbers: 3.7.1.-

The same reaction in each source database:
- KEGG R05364 (2-hydroxy-6-oxo-7-methylocta-2,4-dienoate acylhydrolase): 2-Hydroxy-6-oxo-7-methylocta-2,4-dienoate + H2O <=> 2-Methylpropanoate + 2-Hydroxy-2,4-pentadienoate
